MNXR200979: reaction in the MetaNetX namespace

Reaction: 1'-[1,2-di-(9Z-octadecenoyl)-sn-glycero-3-phospho]-3'-[1-(9Z-octadecenoyl)-2-(9Z-hexadecenoyl)-sn-glycero-3-phospho]-glycerol + 1-(9Z-hexadecenoyl)-sn-glycero-3-phosphocholine = 1'-[1,2-di-(9Z-octadecenoyl)-sn-glycero-3-phospho]-3'-[1-(9Z-octadecenoyl)-sn-glycero-3-phospho]-glycerol + 1,2-di-(9Z-hexadecenoyl)-sn-glycero-3-phosphocholine
Mass and charge balanced.
Compounds:
- 1'-[1,2-di-(9Z-octadecenoyl)-sn-glycero-3-phospho]-3'-[1-(9Z-octadecenoyl)-2-(9Z-hexadecenoyl)-sn-glycero-3-phospho]-glycerol (MNXM1106560; chebi:173222), C79H144O17P2, charge -2, SMILES CCCCCC/C=C\CCCCCCCC(=O)O[C@H](COC(=O)CCCCCCC/C=C\CCCCCCCC)COP(=O)([O-])OCC(O)COP(=O)([O-])OC[C@@H](COC(=O)CCCCCCC/C=C\CCCCCCCC)OC(=O)CCCCCCC/C=C\CCCCCCCC
- 1-(9Z-hexadecenoyl)-sn-glycero-3-phosphocholine (MNXM32519; chebi:73851), C24H48NO7P, charge 0, SMILES CCCCCC/C=C\CCCCCCCC(=O)OC[C@@H](O)COP(=O)([O-])OCC[N+](C)(C)C
- 1'-[1,2-di-(9Z-octadecenoyl)-sn-glycero-3-phospho]-3'-[1-(9Z-octadecenoyl)-sn-glycero-3-phospho]-glycerol (MNXM146031; chebi:77259), C63H116O16P2, charge -2, SMILES CCCCCCCC/C=C\CCCCCCCC(=O)OC[C@@H](O)COP(=O)([O-])OCC(O)COP(=O)([O-])OC[C@@H](COC(=O)CCCCCCC/C=C\CCCCCCCC)OC(=O)CCCCCCC/C=C\CCCCCCCC
- 1,2-di-(9Z-hexadecenoyl)-sn-glycero-3-phosphocholine (MNXM69377; chebi:83717), C40H76NO8P, charge 0, SMILES CCCCCC/C=C\CCCCCCCC(=O)OC[C@H](COP(=O)([O-])OCC[N+](C)(C)C)OC(=O)CCCCCCC/C=C\CCCCCC

The same reaction in each source database:
- Rhea 67760: 1'-[1,2-di-(9Z-octadecenoyl)-sn-glycero-3-phospho]-3'-[1-(9Z-octadecenoyl)-2-(9Z-hexadecenoyl)-sn-glycero-3-phospho]-glycerol + 1-(9Z-hexadecenoyl)-sn-glycero-3-phosphocholine = 1,2-di-(9Z-hexadecenoyl)-sn-glycero-3-phosphocholine + 1'-[1,2-di-(9Z-octadecenoyl)-sn-glycero-3-phospho]-3'-[1-(9Z-octadecenoyl)-sn-glycero-3-phospho]-glycerol
